Aarskog-Scott syndrome
KEGG disease H00569
Also called: Faciogenital dysplasia
Category: Congenital malformation

Aarskog-Scott syndrome (AAS) is an X-linked disorder characterized by craniofacial, skeletal, and urogenital malformations and short stature. Mutations in the only known causative gene FGD1 are found in about one-fifth of the cases with the clinical diagnosis of AAS.

Genes
- FGD1 (FYVE, RhoGEF and PH domain containing 1)

Pathways
- Regulation of actin cytoskeleton (hsa04810)

Classification
- Human diseases in ICD-11 classification > 20 Developmental anomalies > Multiple developmental anomalies or syndromes > LD2F  Syndromes with multiple structural anomalies, without predominant body system involvement

Cross-references
- ICD-11: LD2F.1Y
- MeSH: C535331
- OMIM: 305400

References
- Orrico A et al. Phenotypic and molecular characterisation of the Aarskog-Scott syndrome: a survey of the clinical variability in light of FGD1 mutation analysis in 46 patients. Eur J Hum Genet 12:16-23 (2004) doi:10.1038/sj.ejhg.5201081
- Ropers HH and Hamel BC. X-linked mental retardation. Nat Rev Genet 6:46-57 (2005) doi:10.1038/nrg1501
